Ubiquinone biosynthesis in Xanthomonas albilineans

Class: Cofactor biosynthesis

Member: Probable chorismate pyruvate-lyase, gene ubiC, UniProt Q70C33, EC 4.1.3.40
  chorismate = 4-hydroxybenzoate + pyruvate [RHEA:16505]
  Location: Cytoplasm
  Evidence for the pathway: by sequence model
